Pip4k2a, phosphatidylinositol-5-phosphate 4-kinase, type II, alpha (Mus musculus)

Lipid-related gene in the LIPID MAPS Proteome Database (LMP001352). Gene ID 18718. UniProt O70172.

Synonyms: AW742916; Pip5k2a
Alternate names: phosphatidylinositol 5-phosphate 4-kinase type-2 alpha; PIP4KII-alpha; PI(5)P 4-kinase type II alpha; diphosphoinositide kinase 2-alpha; ptdIns(5)P-4-kinase isoform 2-alpha; 1-phosphatidylinositol 5-phosphate 4-kinase 2-alpha; 1-phosphatidylinositol-5-phosphate 4-kinase 2-alpha; phosphatidylinositol-5-phosphate 4-kinase type-2 alpha; phosphatidylinositol 5-phosphate 4-kinase type II alpha; phosphatidylinositol-4-phosphate 5-kinase, type II, alpha
Map Location: 2 A3 2
EC Number: 2.7.1.149
Catalytic Activity: ATP + 1-phosphatidyl-1D-myo-inositol 5- phosphate = ADP + 1-phosphatidyl-1D-myo-inositol 4,5-bisphosphate.
Function: Catalyzes the phosphorylation of phosphatidylinositol 5- phosphate (PtdIns5P) on the fourth hydroxyl of the myo-inositol ring, to form phosphatidylinositol 4,5-bisphosphate (PtdIns(4,5)P2). May exert its function by regulating the levels of PtdIns5P, which functions in the cytosol by increasing AKT activity and in the nucleus signals through ING2. May regulate the pool of cytosolic PtdIns5P in response to the activation of tyrosine phosphorylation. May negatively regulate insulin- stimulated glucose uptake by lowering the levels of PtdIns5P (By similarity). May be involved in thrombopoiesis and the terminal maturation of megakaryocytes and regulation of their size. {ECO:0000250, ECO:0000269 PubMed:16434494}.
Similarity: Contains 1 PIPK domain. {ECO:0000255 PROSITE- ProRule:PRU00781}.
Subcellular Location: Nucleus {ECO:0000250}. Cytoplasm. Cell membrane. Note=Localization to the nucleus is modulated by the interaction with PIP4K2B (By similarity). Localized to the demarcation membrane system (DMS). May translocate from the cytosol to the cell membrane upon activation of tyrosine phosphorylation. May translocate from the inner to the outer segments of the rod photoreceptor cells in response to light. {ECO:0000250}.
Subunit: Homodimer. Interacts with PIP4K2B. Interaction with PIP4K2B may modulate localization to the nucleus (By similarity). {ECO:0000250}.
Tissue Specificity: Detected in rod photoreceptor cells. {ECO:0000269 PubMed:20204506}.
KEGG pathways: Inositol phosphate metabolism; Regulation of actin cytoskeleton
GO function: 1-phosphatidylinositol-5-phosphate 4-kinase activity (IEA); ATP binding (IEA)
GO process: megakaryocyte development (IMP)
GO component: cytoplasm (IEA); nucleus (IEA); plasma membrane (IEA)
Domains: Phosphatidylinositol-4-phosphate 5-kinase; Phosphatidylinositol-4-phosphate 5-kinase, C-terminal; Phosphatidylinositol-4-phosphate 5-kinase, N-terminal domain; Phosphatidylinositol-4-phosphate 5-kinase, core; Phosphatidylinositol-4-phosphate 5-kinase, core, subgroup